# SAM_alpha regulon

Organism: Silicibacter pomeroyi DSS-3
Source: RegPrecise 3
Regulator type: RNA regulatory element
Size: 1 genes in 1 operons
Method: comparative genomics reconstruction; positions are relative to the first gene's start codon

Regulated operons:
- metY. Element: AGGAACCACGTGGCG... at -144 (score 52.1). Genes: metY (SPO1351): O-succinylhomoserine sulfhydrylase (EC 2.5.1.48) / O-acetylhomoserine sulfhydrylase (EC 2.5.1.49).

Biological process: Methionine biosynthesis
Effector: S-adenosylmethionine
Regulator family: RF00521
Regulog: SAM_alpha - Rhodobacterales
